Organisms with evidence: Klebsiella aerogenes, Bacillus subtilis subsp. subtilis str. 168, Thermotoga maritima, Streptomyces griseus, Saccharomyces cerevisiae, Homo sapiens, Arabidopsis thaliana, Bacillus subtilis, Pseudomonas aeruginosa, Escherichia coli str. K-12 substr. MG1655, Mycobacterium tuberculosis H37Rv, Bifidobacterium longum, Lactococcus lactis, Solanum tuberosum, Yersinia enterocolitica (type O:8), Yersinia pseudotuberculosis
Source: MetaCyc
The source copy stores no step order; order and directions below are inferred from shared metabolites.

Reactions in order:
1. myo-inositol + NAD+ <=> scyllo-inosose + NADH + H+ (EC 1.1.1.18)
   enzyme: myo-inositol 2-dehydrogenase [Enterobacter aerogenes], encoded by iolG (A0A0H3FQ94); inhibited by 1-keto-D-chiro-inositol
   enzyme: myo-inositol 2-dehydrogenase [Bacillus subtilis], encoded by iolG (BSU39700)
   enzyme: myo-inositol 2-dehydrogenase [Thermotoga maritima], encoded by iolG (TM_0414)
2. scyllo-inosose + L-glutamine <=> 1-amino-1-deoxy-scyllo-inositol + 2-oxoglutaramate (EC 2.6.1.50)
   enzyme: L-glutamine:2-keto-myo-inositol aminotransferase [Streptomyces griseus], encoded by stsC (SG7F10.11c); cofactors: pyridoxal 5'-phosphate
3. 1-amino-1-deoxy-scyllo-inositol + ATP => H+ + 1-amino-1-deoxy-scyllo-inositol 4-phosphate + ADP (EC 2.7.1.65)
   enzyme: ATP:inosamime phosphotransferase, gene not recorded; cofactors: Mg2+, Mn2+; inhibited by p-chloromercuribenzoate, formamidine disulfide
4. L-arginine + 1-amino-1-deoxy-scyllo-inositol 4-phosphate => 1-guanidino-1-deoxy-scyllo-inositol 4-phosphate + L-ornithine (EC 2.1.4.2)
   enzyme: L-arginine:inosamine-phosphate amidinotransferase [Streptomyces griseus], encoded by strB1 (P08078)
5. H2O + 1-guanidino-1-deoxy-scyllo-inositol 4-phosphate => phosphate + 1-guanidino-1-deoxy-scyllo-inositol (EC 3.1.3.40)
   enzyme: 1-guanidino-1-deoxy-scyllo-inositol 4-phosphate phosphatase, gene not recorded; cofactors: Mg2+; activated by L-dithiothreitol; inhibited by phosphate
6. 1-guanidino-1-deoxy-scyllo-inositol + an oxidized unknown electron carrier => D-1-guanidino-1-deoxy-3-dehydro-scyllo-inositol + a reduced unknown electron carrier
   enzyme: 1-guanidino-1-deoxy-scyllo-inositol dehydrogenase, gene not recorded
7. L-alanine + D-1-guanidino-1-deoxy-3-dehydro-scyllo-inositol <=> pyruvate + D-1-guanidino-3-amino-1,3-dideoxy-scyllo-inositol (EC 2.6.1.56)
   enzyme: L-alanine:D-1-guanidino-1-deoxy-3-dehydro-scyllo-inositol transaminase, gene not recorded; cofactors: pyridoxal 5'-phosphate
8. D-1-guanidino-3-amino-1,3-dideoxy-scyllo-inositol + ATP => H+ + N1-amidinostreptamine 6-phosphate + ADP
   enzyme: ATP:1D-1-guanidino-3-amino-1,3-dideoxy-scyllo-inositol 6-phosphotransferase, gene not recorded
9. N1-amidinostreptamine 6-phosphate + L-arginine => streptidine 6-phosphate + L-ornithine
   enzyme: L-arginine:N1-amidinostreptamine amidinotransferase [Streptomyces griseus], encoded by strB1 (P08078)
10. dTDP-β-L-rhamnose => dTDP-L-dihydrostreptose
   no enzyme is linked to this step in the database
11. streptidine 6-phosphate + dTDP-L-dihydrostreptose => H+ + O-1,4-α-L-dihydrostreptosyl-streptidine 6-phosphate + dTDP (EC 2.4.2.27)
   enzyme: dTDP-L-dihydrostreptose:streatidine-6-phosphate dihydrostreptosyltransferase, gene not recorded (protein dTDP-L-dihydrostreptose:streatidine-6-phosphate dihydrostreptosyltransferase subunit); cofactors: Mn2+, Mg2+; inhibited by dTTP, dTDP
   follows step 9
12. D-glucopyranose 6-phosphate <=> α-D-glucopyranose 1-phosphate (EC 5.4.2.2)
   enzyme: phosphoglucomutase [Saccharomyces cerevisiae], encoded by PGM2 (YMR105C); inhibited by Li+
   enzyme: phosphoglucomutase [Homo sapiens], encoded by PGM2 (MSTP006)
   enzyme: phosphoglucomutase [Arabidopsis thaliana], encoded by PGM (At5g51820)
   enzyme: phosphoglucomutase [Saccharomyces cerevisiae], encoded by PGM1 (YKL127W)
   enzyme: α-phosphoglucomutase [Bacillus subtilis], encoded by pgcA (BSU09310)
   enzyme: phosphoglucomutase [Pseudomonas aeruginosa], encoded by algC (PA5322); cofactors: Mg2+
   enzyme: α-phosphoglucomutase, gene not recorded (protein StpPGM)
   enzyme: phosphoglucomutase [Homo sapiens], encoded by PGM2 (MSTP006); activated by Mg2+ (allosteric)
   enzyme: phosphoglucomutase [Escherichia coli], encoded by pgm (b0688); cofactors: Mg2+; activated by α-glucose 1,6-bisphosphate, L-cysteine; inhibited by acetyl-CoA (noncompetitive), GTP (noncompetitive), Be2+, p-chloromercuribenzoate, α-glucose 1,6-bisphosphate (competitive), Mn2+, Fe2+, dTDP (noncompetitive), α-D-glucopyranose 1-phosphate (competitive), Cu+, coenzyme A (noncompetitive), Al3+; located in cytosol
   enzyme: phosphoglucomutase [Mycobacterium tuberculosis], encoded by pgmA (I6Y2G3); inhibited by β-D-fructose 2,6-bisphosphate (competitive); located in cytosol
   enzyme: phosphoglucomutase [Homo sapiens], encoded by PGM1 (P36871); cofactors: Mg2+; located in cytoplasm
   enzyme: phosphoglucomutase [Bifidobacterium longum], encoded by pgmA
   enzyme: phosphoglucomutase [Lactococcus lactis], encoded by pgmA
   enzyme: phosphoglucomutase [Solanum tuberosum], encoded by pgm II
   enzyme: phosphoglucomutase [Yersinia enterocolitica (type O:8)], encoded by pgm (A1JQP9)
13. H+ + α-D-glucopyranose 1-phosphate + CTP <=> CDP-α-D-glucose + diphosphate (EC 2.7.7.33)
   enzyme: α-D-glucose-1-phosphate cytidylyltransferase [Yersinia pseudotuberculosis], encoded by ascA (Q57430); activated by Mg2+ (allosteric), Mn2+ (allosteric), Co2+ (allosteric)
   enzyme: alpha-D-glucose-1-phosphate cytidylyltransferase [Yersinia enterocolitica (type O:8)], encoded by ddhA (Q56860)
14. CDP-α-D-glucose => CDP-N-methyl-L-glucosamine
   no enzyme is linked to this step in the database
15. O-1,4-α-L-dihydrostreptosyl-streptidine 6-phosphate + CDP-N-methyl-L-glucosamine => H+ + dihydrostreptomycin 6-phosphate + CDP
   enzyme: N-methyl-L-glucosaminyltransferase, gene not recorded
   follows step 11
16. dihydrostreptomycin 6-phosphate + an oxidized unknown electron carrier => streptomycin 6-phosphate + a reduced unknown electron carrier
   enzyme: dihydrostreptomycin-6-phosphate oxidoreductase, gene not recorded
17. streptomycin + ATP => H+ + streptomycin 6-phosphate + ADP (EC 2.7.1.72)
   enzyme: streptomycin 6-kinase [Streptomyces griseus], encoded by strA (P08077); activated by Zn2+, Mg2+, Mn2+, Co2+, Cu2+, Fe2+; inhibited by adenosine (competitive), Ag+, ADP (noncompetitive), EDTA, AMP (noncompetitive), diphosphate (noncompetitive)
   follows step 18
18. H2O + streptomycin 6-phosphate => phosphate + streptomycin (EC 3.1.3.39)
   enzyme: streptomycin-6-phosphatase [Streptomyces griseus], encoded by strK (P09401); located in extracellular space
   follows step 16

Genes (15): iolG, stsC, strB1, PGM2, PGM, PGM1, pgcA, algC, pgm, pgmA, pgm II, ascA, ddhA, strA, strK

The pathway described above is: streptomycin biosynthesis

Identifier: PWY-5940
Pathway class: Antibiotic Biosynthesis
Expected taxonomic range: Actinobacteria
